SLC16A13 (Homo sapiens): relations recorded in Comparative Toxicogenomics Database
This database curates links between chemicals and genes. Its gene-to-gene pairs are inferred by rule, often only because both genes are linked to the same chemical, so the cited papers may not show a direct effect.

SLC16A13 has its expression controlled by INS [PMID 28628672].
SLC16A13 is affected by (-)-epigallocatechin 3-gallate [PMID 22079256]; 3-isobutyl-1-methyl-7H-xanthine [PMID 28628672]; CGP 52608 [PMID 28238834]; N(alpha)-methyl-L-tryptophan [PMID 31054353]; aflatoxin B1 [PMID 22100608]; aristolochic acid A [PMID 33212167]; benzo[a]pyrene [PMID 27901495, 32234424]; bisphenol A [PMID 27685785, 29275510, 32145629, 34585602]; bisphenol F [PMID 28628672]; cisplatin [PMID 27392435]; dexamethasone [PMID 28628672]; diazinon [PMID 22964155]; fenofibrate [PMID 25572481]; gold molecular entity [PMID 34973136]; indometacin [PMID 28628672]; iron dichloride [PMID 35984750]; nickel sulfate [PMID 22714537]; paracetamol [PMID 29067470, 33387578]; perfluorooctanoic acid [PMID 32588087]; potassium chromate [PMID 22079256]; quercitrin [PMID 25193878]; sunitinib [PMID 31533062].
SLC16A13 is in a complex with RORA.